MNXR168939: sn-1 linoleoyl-lipid 6-desaturase

Reaction: 2 oxidized [2Fe-2S]-[ferredoxin] + a 1-[(6Z,9Z,12Z)-octadectrienoyl]-2-acyl-glycerolipid + 2 H2O = 2 reduced [2Fe-2S]-[ferredoxin] + a 1-[(9Z,12Z)-octadecdienoyl]-2-acyl-glycerolipid + O2
Not balanced or not checked.
Compounds:
- oxidized [2Fe-2S]-[ferredoxin] (MNXM1089881; rheaG:10000)
- a 1-[(6Z,9Z,12Z)-octadectrienoyl]-2-acyl-glycerolipid (MNXM729155; chebi:87017), C22H34O5*2, charge 0, SMILES [*]OC[C@@H](COC(=O)CCCC/C=C\C/C=C\C/C=C\CCCCC)OC([*])=O
- H2O (WATER; mnx:WATER), H2O, charge 0, SMILES [H]O[H]
- reduced [2Fe-2S]-[ferredoxin] (MNXM1089882; rheaG:10001)
- a 1-[(9Z,12Z)-octadecdienoyl]-2-acyl-glycerolipid (MNXM729057; chebi:87010), C22H36O5*2, charge 0, SMILES [*]OC[C@@H](COC(=O)CCCCCCC/C=C\C/C=C\CCCCC)OC([*])=O
- O2 (MNXM735438; chebi:15379), O2, charge 0, SMILES O=O
EC numbers: 1.14.19.46 (sn-1 linoleoyl-lipid 6-desaturase)

The same reaction in each source database:
- Rhea 46780: a 1-[(9Z,12Z)-octadecdienoyl]-2-acyl-glycerolipid + 2 reduced [2Fe-2S]-[ferredoxin] + O2 + 2 H(+) = a 1-[(6Z,9Z,12Z)-octadectrienoyl]-2-acyl-glycerolipid + 2 oxidized [2Fe-2S]-[ferredoxin] + 2 H2O
